A KEGG ortholog group

The ortholog described above: BTB/POZ domain-containing protein 11
KEGG ortholog K10483
Symbol: BTBD11

## Genes in model organisms
  Homo sapiens (human): ABTB3
  Mus musculus (house mouse): Abtb3
  Rattus norvegicus (rat): Abtb3
